PPID: innate immunity interactions
Curated in InnateDB. Organism: Homo sapiens.

- APP interacts with PPID (physical association). protein array, PMID 21832049